# NCOA3 (nuclear receptor coactivator 3)

Organism: Homo sapiens
Source: TRRUST v2
Content: regulatory links found by sentence-based text mining and checked by hand

Activated targets (4):
- BCL2 (BCL2 apoptosis regulator): PMID 22213475
- EPO (erythropoietin): PMID 20368990
- MMP10 (matrix metallopeptidase 10): PMID 18162290
- MMP7 (matrix metallopeptidase 7): PMID 18162290

Targets, direction not stated (3):
- PLAC1 (placenta associated 1): PMID 24304549
- BRCA1 (BRCA1 DNA repair associated): PMID 21914189
- ERBB2 (erb-b2 receptor tyrosine kinase 2): PMID 10991938
